Organism: Homo sapiens

Complexes listed under this subunit:
1. [this subunit] x2 [PDB; PDB:9eza]

Subunit: IL31RA